Possible Homo sapiens genes, matched automatically to the figure's text: EGFR, IGF1, MTOR, CDK6, CDK4, PTEN, CCND1
Possible Mus musculus genes, matched automatically to the figure's text: Egfr, ras, Mtor, di, Cdk6, Cdk4, Pten, Ccnd1

Caption: Pathways of resistance to anti-HER2 therapies, including p95. Important pathways involved in anti-HER2 resistance such as the PI3K/AKT/mTOR pathway and the expression of HER2 p95 lacking the extracellular trastuzumab-binding domain
Paper: Anti-HER2 therapy in metastatic breast cancer: many choices and future directions. Carrie S. Wynn, et al. Cancer Metastasis Rev. 2022;41(1):193-209. PMC8924093, F3
Pathway figure: Anti-HER2 therapy in metastatic breast cancer: many choices and future directions
